3-isopropyl-2-methyl-4-methyleneisoxazolidin-5-one
Homo sapiens, Comparative Toxicogenomics Database, MeSH C571418

Effects on cell and tissue processes:
- 3-isopropyl-2-methyl-4-methyleneisoxazolidin-5-one results in increased apoptotic process, in Hep G2 Cells (PMID 26867810)
- 3-isopropyl-2-methyl-4-methyleneisoxazolidin-5-one results in increased reactive oxygen species biosynthetic process, in Hep G2 Cells (PMID 26867810)
- 3-isopropyl-2-methyl-4-methyleneisoxazolidin-5-one affects regulation of mitochondrial membrane potential, in Hep G2 Cells (PMID 26867810)
